Organism: Alkalilimnicola ehrlichii (strain ATCC BAA-1101 / DSM 17681 / MLHE-1)

Sub-pathway: L-methionine from L-homocysteine (MetE route)
Step 1 of 1: 5-methyltetrahydropteroyltriglutamate--homocysteine methyltransferase, gene metE (Mlg_2105), UniProt Q0A6U0, EC 2.1.1.14
  5-methyltetrahydropteroyltri-L-glutamate + L-homocysteine = tetrahydropteroyltri-L-glutamate + L-methionine [RHEA:21196]
  Cofactors: Zn(2+)
  Function: Catalyzes the transfer of a methyl group from 5-methyltetrahydrofolate to homocysteine resulting in methionine formation.
  Evidence for the pathway: by sequence model

Sub-pathway: O-succinyl-L-homoserine from L-homoserine
Step 1 of 1: Homoserine O-succinyltransferase, gene metXS (Mlg_0338), UniProt Q0ABU4, EC 2.3.1.46
  L-homoserine + succinyl-CoA = O-succinyl-L-homoserine + CoA [RHEA:22008]
  Location: Cytoplasm
  Function: Transfers a succinyl group from succinyl-CoA to L-homoserine, forming succinyl-L-homoserine.
  Evidence for the pathway: by sequence model

Pathway: L-methionine biosynthesis via de novo pathway (amino-acid biosynthesis) in Alkalilimnicola ehrlichii (strain ATCC BAA-1101 / DSM 17681 / MLHE-1).
